Organism: Parabacteroides distasonis (strain ATCC 8503 / DSM 20701 / CIP 104284 / JCM 5825 / NCTC 11152)

Member: UDP-3-O-acylglucosamine N-acyltransferase, gene lpxD (BDI_2104), UniProt A6LDS1, EC 2.3.1.191
  a UDP-3-O-[(3R)-3-hydroxyacyl]-alpha-D-glucosamine + a (3R)-hydroxyacyl-[ACP] = a UDP-2-N,3-O-bis[(3R)-3-hydroxyacyl]-alpha-D-glucosamine + holo-[ACP] + H(+) [RHEA:53836]
  Function: Catalyzes the N-acylation of UDP-3-O-acylglucosamine using 3-hydroxyacyl-ACP as the acyl donor. Is involved in the biosynthesis of lipid A, a phosphorylated glycolipid that anchors the lipopolysaccharide to the outer membrane of the cell.
  Evidence for the pathway: by sequence model

Pathway: LPS lipid A biosynthesis (bacterial outer membrane biogenesis) in Parabacteroides distasonis (strain ATCC 8503 / DSM 20701 / CIP 104284 / JCM 5825 / NCTC 11152).
